Transcriptional  activation of  cell cycle inhibitor p21
Signed pathway graph from Reactome. Organism: Homo sapiens.

- TP53 activates transcription of (+) CDKN1A

Genes (2): CDKN1A, TP53